Regulated entity: TLR5
Type: protein
Organism: Homo sapiens
Identifier: O60602
Protein name: Toll-like receptor 5

Curated causal relations that act on it:
- PRKD1 (Serine/threonine-protein kinase D1) up-regulates TLR5 by phosphorylation at Ser805 (YQLMKHQsIRGFVQK).
  Evidence (PMID 17442957; Homo sapiens, HEK-293T cell): Pkd phosphorylated the tlr5-derived target peptide in vitro, and phosphorylation of the putative target serine 805 in hek 293t cell-derived tlr5 was identified by mass spectrometry. These results demonstrate that both pkd1 and pkd2 are required for inflammatory responses following tlr2, tlr4, or tlr5 activation, although pkd1 is more strongly involved